Adenosylcobalamin biosynthesis in Mycobacterium tuberculosis (strain CDC 1551 / Oshkosh)

Class: Cofactor biosynthesis

Member: Cobalamin biosynthesis protein CobD, gene cobD (MT2295), UniProt P9WP92
  Location: Cell membrane; Multi-pass membrane protein
  Function: Converts cobyric acid to cobinamide by the addition of aminopropanol on the F carboxylic group.
Member: Cobyric acid synthase, gene cobQ (MT0268), UniProt P9WP94
  Function: Catalyzes amidations at positions B, D, E, and G on adenosylcobyrinic A,C-diamide. NH(2) groups are provided by glutamine, and one molecule of ATP is hydrogenolyzed for each amidation (By similarity).

Sub-pathway: cob(II)yrinate a,c-diamide from precorrin-2 (aerobic route)
Step 1 of 10: Cobalamin biosynthesis protein CobIJ, gene cobIJ (MT2126), UniProt P9WGB2, EC 2.1.1.130, 2.1.1.131
  precorrin-2 + S-adenosyl-L-methionine = precorrin-3A + S-adenosyl-L-homocysteine + H(+) [RHEA:16841]
  precorrin-3B + S-adenosyl-L-methionine = precorrin-4 + S-adenosyl-L-homocysteine + 3 H(+) [RHEA:12761]
Step 3 of 10: Cobalamin biosynthesis protein CobIJ, gene cobIJ (MT2126), UniProt P9WGB2, EC 2.1.1.130, 2.1.1.131
  precorrin-2 + S-adenosyl-L-methionine = precorrin-3A + S-adenosyl-L-homocysteine + H(+) [RHEA:16841]
  precorrin-3B + S-adenosyl-L-methionine = precorrin-4 + S-adenosyl-L-homocysteine + 3 H(+) [RHEA:12761]
Step 4 of 10: Precorrin-4 C(11)-methyltransferase, gene cobM (MT2131), UniProt P9WGB0, EC 2.1.1.133
  precorrin-4 + S-adenosyl-L-methionine = precorrin-5 + S-adenosyl-L-homocysteine [RHEA:22012]
Step 6 of 10: Precorrin-6A reductase, gene cobK (MT2130), UniProt P9WP88, EC 1.3.1.54
  precorrin-6B + NADP(+) = precorrin-6A + NADPH + 2 H(+) [RHEA:23408]
  Function: Catalyzes the reduction of the macrocycle of precorrin-6X into precorrin-6Y.
Step 7 of 10: Precorrin-6Y C(5,15)-methyltransferase [decarboxylating], gene cobL (MT2132), UniProt P9WGA8, EC 2.1.1.132
  precorrin-6B + 2 S-adenosyl-L-methionine = precorrin-8X + 2 S-adenosyl-L-homocysteine + CO2 + 3 H(+) [RHEA:17477]
Step 8 of 10: Precorrin-8X methylmutase, gene cobH (MT2125), UniProt P9WP86, EC 5.4.99.61
  precorrin-8X + 3 H(+) = hydrogenobyrinate [RHEA:22512]
Step 9 of 10: Hydrogenobyrinate a,c-diamide synthase, gene cobB (MT2914), UniProt P9WP96, EC 6.3.5.9
  hydrogenobyrinate + 2 L-glutamine + 2 ATP + 2 H2O = hydrogenobyrinate a,c-diamide + 2 L-glutamate + 2 ADP + 2 phosphate + 2 H(+) [RHEA:12544]
  Cofactors: Mg(2+)
  Function: Catalyzes the ATP-dependent amidation of the two carboxylate groups at positions a and c of hydrogenobyrinate, using either L-glutamine or ammonia as the nitrogen source.
  Evidence for the pathway: by sequence model

Sub-pathway: adenosylcobalamin from cob(II)yrinate a,c-diamide
Step 2 of 7: Corrinoid adenosyltransferase, gene MT1354, UniProt P9WP98, EC 2.5.1.17
  2 cob(II)yrinate a,c diamide + reduced [electron-transfer flavoprotein] + 2 ATP = 2 adenosylcob(III)yrinate a,c-diamide + 2 triphosphate + oxidized [electron-transfer flavoprotein] + 3 H(+) [RHEA:11528]
  2 cob(II)alamin + reduced [electron-transfer flavoprotein] + 2 ATP = 2 adenosylcob(III)alamin + 2 triphosphate + oxidized [electron-transfer flavoprotein] + 3 H(+) [RHEA:28671]
  Location: Cytoplasm
Step 7 of 7: Adenosylcobinamide-GDP ribazoletransferase, gene cobS (MT2264), UniProt P9WP90, EC 2.7.8.26
  alpha-ribazole + adenosylcob(III)inamide-GDP = adenosylcob(III)alamin + GMP + H(+) [RHEA:16049]
  alpha-ribazole 5'-phosphate + adenosylcob(III)inamide-GDP = adenosylcob(III)alamin 5'-phosphate + GMP + H(+) [RHEA:23560]
  Cofactors: Mg(2+)
  Location: Cell membrane; Multi-pass membrane protein
  Function: Joins adenosylcobinamide-GDP and alpha-ribazole to generate adenosylcobalamin (Ado-cobalamin). Also synthesizes adenosylcobalamin 5'-phosphate from adenosylcobinamide-GDP and alpha-ribazole 5'-phosphate (By similarity).
